Organism: Homo sapiens
Source: CORUM
Cell line: Sf9 cells
Purification: coimmunoprecipitation
Reference: PMID 25733868

Subunits (3):
- GNG4 (G protein subunit gamma 4): Guanine nucleotide-binding protein G(I)/G(S)/G(O) subunit gamma-4
- GNB3 (G protein subunit beta 3): Guanine nucleotide-binding protein G(I)/G(S)/G(T) subunit beta-3
- GNAS (GNAS complex locus): Guanine nucleotide-binding protein G(s) subunit alpha isoforms short

Complex: Heterotrimeric G protein complex (GNAS-L, GNB3, GNG4)
GNAS is alternatively spliced, the variant in this complex is GNAS-L.
Synonyms: GNAS-L-GNB3-GNG4 complex; G protein alpha-beta-gamma trimer; G-protein alpha(s)-L-beta3-gamma4 complex
Functions: heterotrimeric G-protein complex; signal transduction; regulation of G protein-coupled receptor signaling pathway
